Text mining of the figure suggests these Homo sapiens genes: H2AX, RNF8, MDC1, BRCA1, RAD50, MRE11, BRIP1, ATR, ATM, PALB2, BRCA2, RAD51, RAD52

Caption: Homologous recombination repair pathway (adapted from De Picciotto et al.) []. Several proteins are involved, such as BRCA1 and BRCA2 that if mutated in the germline, are responsible for the hereditary breast and ovarian cancer syndrome (HBOCS). Almost 50% of triple-negative breast cancer (TNBC) harbors a mutation in the genes involved in HRR pathway. HRR = homologous recombination repair pathway
Paper: Homologous Recombination Repair Deficiency and the Immune Response in Breast Cancer: A Literature Review. B. Pellegrino, et al. Transl Oncol. 2020 Feb;13(2):410-422. PMC6948367, F1
Pathway figure: Homologous recombination repair pathway (adapted from De Picciotto et al.)
